# 4,4'-diapophytoene desaturase
KEGG ortholog K10209
Symbol: crtN
EC: 1.3.8.2

[Reactions catalysed]
* 4,4'-Diapophytoene + 3 FAD <=> 4,4'-Diaponeurosporene + 3 FADH2 (R07653)
* 4,4'-Diapophytoene + 4 FAD <=> 4,4'-Diapolycopene + 4 FADH2 (R09690)
* 4,4'-Diapophytoene + FAD <=> 4,4'-Diapophytofluene + FADH2 (R09719)
* 4,4'-Diapophytofluene + FAD <=> 4,4'-Diapo-zeta-carotene + FADH2 (R09744)
* 4,4'-Diapo-zeta-carotene + FAD <=> 4,4'-Diaponeurosporene + FADH2 (R09745)
* 4,4'-Diaponeurosporene + FAD <=> 4,4'-Diapolycopene + FADH2 (R09746)

[Pathways]
* Carotenoid biosynthesis (map00906)
* Metabolic pathways (map01100)
* Biosynthesis of secondary metabolites (map01110)

[Modules]
* Staphyloxanthin biosynthesis, bacteria, farnesyl-PP => staphyloxanthin (M01038)

[Functional classification]
* Enzymes > 1. Oxidoreductases > 1.3  Acting on the CH-CH group of donors > 1.3.8  With a flavin as acceptor > 1.3.8.2  4,4'-diapophytoene desaturase (4,4'-diapolycopene-forming)

[Cross-references]
* COG: COG1233

[References]
* Wieland B et al. Genetic and biochemical analyses of the biosynthesis of the yellow carotenoid 4,4'-diaponeurosporene of Staphylococcus aureus. J Bacteriol 176:7719-26 (1994) PMID:8002598
* Raisig A and Sandmann G. Functional properties of diapophytoene and related desaturases of C(30) and C(40) carotenoid biosynthetic pathways. Biochim Biophys Acta 1533:164-70 (2001) doi:10.1016/S1388-1981(01)00154-8
